KEGG pathway “FOXO signaling pathway” is regulated by let-7 miRNA
Modulation of Alpha-synuclein Expression and Associated Effects by MicroRNA Let-7 in Transgenic C. elegans. Shamsuzzama, et al. Front Mol Neurosci. 2017;10:328. PMC5645510, F2

The KEGG pathway “FOXO signaling pathway” is regulated by let-7 miRNA. Target genes of let-7 miRNA are denoted by yellow color.

Candidate Homo sapiens genes, from OCR of the figure and alias matching: SMAD4, CA1, NLK, SKP2, MDM2, BNIP3, PTEN, INS, INSR, ATM, CDK2, IL6, IL10, KLF2, EGF
